Reaction: 4-deoxy-L-threo-hex-4-enopyranuronate (MNXM729034) + beta-D-Glc-(1->4)-alpha-L-Rha-(1->3)-D-Glc (MNXM737222) = beta-D-Delta(4)-GlcA-(1->4)-beta-D-Glc-(1->4)-alpha-L-Rha-(1->3)-D-Glc (MNXM737220) + H2O (WATER)
Mass and charge balanced.

The same reaction in each source database:
- MetaCyc: unsaturated gellan tetrasaccharide + H2O => 4-deoxy-L-threo-hex-4-enopyranuronate + beta-D-Glcp-(1->4)-alpha-L-Rhap-(1->3)-D-Glcp
- ModelSEED: H2O + beta-D-4-Deoxy-delta4-GlcA-(1->4)-beta-D-Glc-(1->4)-alpha-L-Rha-(1->3)-beta-D-Glc = 5-Dehydro-4-deoxy-D-glucuronate + beta-D-Glc-(1->4)-alpha-L-Rha-(1->3)-beta-D-Glc

Names: beta-D-4-deoxy-Delta4-GlcAp-(1->4)-beta-D-Glcp-(1->4)-alpha-L-Rhap-(1->3)-beta-D-Glcp beta-D-4-deoxy-Delta4-GlcAp hydrolase; R09831; gellan tetrasaccharide unsaturated glucuronosyl hydrolase
EC numbers: 3.2.1.179 (gellan tetrasaccharide unsaturated glucuronosyl hydrolase)
Source identifiers: MetaCyc RXN-12270, ModelSEED rxn16672
MetaNetX MNXR117456
